Organism: Homo sapiens

Regulation collected from pathway and interaction resources:
1. Signalling regulators without a cited paper, each activates [this gene product]: CALM1, CALM2, CALM3 [Cui2007, Wang]

Intercellular roles and location: intracellular, ion channel, plasma membrane, plasma membrane transmembrane, transmembrane, transporter

Target: FXYD5
Identifier: Q96DB9
Protein name: FXYD domain-containing ion transport regulator 5